Relations of Homo sapiens SNCA in PhosphoSitePlus, through Pathway Commons

SNCA has its phosphorylation controlled by ABL1 [PMID 11078745, 11162638, 11744621, 11821392, 12893833, 18238775 and 9 more]; CAMK2A [PMID 10617630, 10852916, 11813001, 12505616, 14579119, 14645218 and 84 more]; CSNK1A1 [PMID 10617630, 10852916, 11813001, 12505616, 14579119, 14645218 and 87 more]; CSNK1D [PMID 32461689, 37252975]; CSNK1E [PMID 32461689, 37252975]; CSNK1G1 [PMID 32461689, 37252975]; CSNK1G2 [PMID 32461689, 37252975]; CSNK1G3 [PMID 32461689, 37252975]; CSNK2A1 [PMID 10617630, 10852916, 11813001, 12505616, 14579119, 14645218 and 84 more]; DYRK1A [PMID 10617630, 16959772, 18343814, 22315227, 25657004, 25850435 and 4 more]; FYN [PMID 11078745, 11162638, 11744621, 11821392, 12096713, 12893833 and 3 more]; GRK2 [PMID 10617630, 10852916, 11813001, 12505616, 14579119, 14645218 and 84 more]; GRK5 [PMID 10617630, 10852916, 11813001, 12505616, 14579119, 14645218 and 84 more]; GSK3B [PMID 10617630, 10852916, 11813001, 12505616, 14579119, 14645218 and 84 more]; PLK1 [PMID 10617630, 10852916, 11813001, 12505616, 14579119, 14645218 and 84 more]; PLK2 [PMID 10617630, 10852916, 11813001, 12505616, 14579119, 14645218 and 84 more]; PLK3 [PMID 10617630, 10852916, 11813001, 12505616, 14579119, 14645218 and 84 more]; PTK2B [PMID 11078745, 11162638, 11744621, 11821392, 12893833, 24412932 and 2 more]; SRC [PMID 11078745, 11162638, 11744621, 11821392, 12096713, 12893833 and 3 more]; SYK [PMID 11078745, 11162638, 11744621, 11821392, 12893833, 24412932 and 2 more].